Atrazine degradation in Acinetobacter baumannii ATCC 17978
Subsystem of iACB23LX: Novel high-quality model of A. baumannii ATCC 17978 (BioModels MODEL2309120001), a genome-scale metabolic model of Acinetobacter baumannii ATCC 17978. It holds 3 reactions and 10 genes.

1. Urease, EC 3.5.1.5
   H2O + 2 H+ + Urea -> CO2 + 2 Ammonium  (cytosol)
   Genes: YP_001084051.1 or (YP_001084046.1 and YP_001084047.1 and YP_001084048.2) or (YP_001084045.1 and YP_001084049.2 and YP_001084050.1 and YP_001084051.1 and YP_001084052.1)

2. Urea carboxylase, EC 6.3.4.6
   ATP + Bicarbonate + Urea <-> ADP + Allophanate + H+ + Phosphate  (cytosol)
   Genes: YP_001084307.1

3. Allophanate hydrolase, EC 3.5.1.54
   Allophanate + H2O + 3 H+ -> 2 CO2 + 2 Ammonium  (cytosol)
   Genes: YP_001084299.1 or YP_001084307.1

Genes: YP_001084299.1, YP_001084307.1, YP_001084051.1, YP_001084046.1, YP_001084047.1, YP_001084048.2, YP_001084045.1, YP_001084049.2, YP_001084050.1, YP_001084052.1